Reaction: 1,2-Diacyl-sn-glycerol(18:2(9Z,12Z)/16:0) + Phosphatidylcholine(16:0/16:1(9Z)) = 1-16:0-2-lysophosphatidylcholine + Triacylglycerol (18:2(9Z,12Z)/16:0/16:1(9Z))
Not balanced or not checked.

The same reaction in each source database:
- BiGG: 1-16:0-2-lysophosphatidylcholine + Triacylglycerol (18:2(9Z,12Z)/16:0/16:1(9Z)) = Phosphatidylcholine(16:0/16:1(9Z)) + 1,2-Diacyl-sn-glycerol(18:2(9Z,12Z)/16:0)

Names: Phospholipid: diacylglycerol acyltransferase (18:2(9Z,12Z)/16:0/16:1(9Z))

Source identifiers: BiGG PLDAGAT_LNA_PALM_HDE_PC_2_c
MetaNetX MNXR161565
